Tregs in angiogenesis
Revisiting Tregs in cancer and beyond: immunological control and therapeutic potential. Lei Zheng, et al. Front Immunol. 2025;16(NA). PMC12433884, F5

Role of Tregs in angiogenesis. Tregs influence angiogenesis through a variety of mechanisms mediated by distinct signals and interactions with endothelial cells. Firstly, Tregs contribute to the secretion of VEGF, a critical pro-angiogenic factor. This promotes several key functions in endothelial cells, including survival, permeability, proliferation, and migration, which are essential for new blood vessel formation. The signaling cascades involved, such as Src, PKC, PI3K, and MAPK pathways, underscore the multifaceted approach by which VEGF orchestrates the angiogenic process. Secondly, TGF-β secreted by Tregs interacts with its receptors, and through signaling intermediates like Smad1/5/8 and ALK-1, Tregs regulates the expression of angiogenic factors such as VEGF-A, MMP2, and PDGF-B. These molecules play crucial roles in modifying the extracellular matrix and promoting endothelial cell function, essential for angiogenesis. Thirdly, IL-10 produced by Tregs activates STAT3 signaling in target cells, which further influences the expression of angiogenic factors. This pathway underscores the anti-inflammatory and pro-angiogenic roles of IL-10, contributing to a conducive environment for vessel growth. Finally, Tregs directly interact with endothelial cells through mechanisms such as DLL4-Notch and TNFR1 signaling. These interactions can lead to endothelial cell apoptosis or proliferation, depending on the context, thereby influencing angiogenesis directly at the cellular level. Additionally, the interaction via CCL5/CCR5 pathways indicates a chemokine-mediated regulation of endothelial function by Tregs

Text mining of the figure suggests these Homo sapiens genes: SRC, TBR1, SMAD5, SMAD1, MMP2, PDGFB, CCL5, CCR5
